Sialate O-acetylesterase (gene SIAE, UniProt Q9HAT2, HMDBP00535, locus 11q24); also called H-Lse, Sialic acid-specific 9-O-acetylesterase

Organism: Homo sapiens
Type: enzyme
EC: 3.1.1.53
Location: Lysosome (Probable)
General function: Involved in sialate O-acetylesterase activity
Specific function: Catalyzes the removal of O-acetyl ester groups from position 9 of the parent sialic acid, N-acetylneuraminic acid.
Domains: DUF303 (PF03629)

Associated metabolites
N-Acetylneuraminic acid; Acetic acid; Water; N-acetyl-O-acetylneuraminate

Gene Ontology
Cellular component: lysosome; extracellular region
Molecular function: sialate O-acetylesterase activity; carboxylesterase activity

References
PMID 19159218, PMID 14702039, PMID 15489334, PMID 17974005, PMID 15292578